Complex: Notch2(N-TM)-Notch2(N-EC)-Delta complex
Species: Homo sapiens
Database: CORUM
Description: In the trans-Golgi-network Notch2 is cleaved into the transmembrane Notch2(N-TM) subunit and into the extracellular Notch2(N-EC) subunit. Both subunits form a heterodimeric complex. The ligand Delta binds only to the heterodimeric form of Notch. Since the authors did not specify DLL, we used DLL1.
Functions: plasma membrane; Notch signaling pathway
Cell line: SJ-NB5 cells
Purification: anti bait coimmunoprecipitation
Reference: PMID 9244302

Subunits (2):
- DLL1 (delta like canonical Notch ligand 1): Delta-like protein 1
- NOTCH2 (notch receptor 2): Neurogenic locus notch homolog protein 2
